Lovastatin diketide synthase lovF (gene LOVF, UniProt Q0C8L6, HMDBP13625); also called LDKS, Lovastatin biosynthesis cluster protein F

Organism: Aspergillus terreus NIH2624
EC: 2.3.1.244
Specific function: Lovastatin diketide synthase; part of the gene cluster that mediates the biosynthesis of lovastatin (also known as mevinolin, mevacor or monacolin K), a hypolipidemic inhibitor of (3S)-hydroxymethylglutaryl-coenzyme A (HMG-CoA) reductase (HMGR) (PubMed:10334994, PubMed:12929390, PubMed:21495633). The first step in the biosynthesis of lovastatin is the production of dihydromonacolin L acid by the lovastatin nonaketide synthase lovB and the trans-acting enoyl reductase lovC via condensation of one acetyl-CoA unit and 8 malonyl-CoA units (PubMed:10334994, PubMed:10381407, PubMed:19900898, PubMed:22733743). Dihydromonacolin L acid is released from lovB by the thioesterase lovG (PubMed:23653178). Next, dihydromonacolin L acid is oxidized by the dihydromonacolin L monooxygenase lovA twice to form monacolin J acid (PubMed:12929390, PubMed:21495633). The 2-methylbutyrate moiety of lovastatin is synthesized by the lovastatin diketide synthase lovF via condensation of one acetyl-CoA unit and one malonyl-CoA unit (PubMed:19530726, PubMed:21069965). Finally, the covalent attachment of this moiety to monacolin J acid is catalyzed by the transesterase lovD to yield lovastatin (PubMed:10334994, PubMed:17113998, PubMed:18988191, PubMed:19875080, PubMed:24727900). LovD has broad substrate specificity and can also convert monacolin J to simvastatin using alpha-dimethylbutanoyl-S-methyl-3-mercaptopropionate (DMB-S-MMP) as the thioester acyl donor, and can also catalyze the reverse reaction and function as hydrolase in vitro (PubMed:19875080). LovD has much higher activity with LovF-bound 2-methylbutanoate than with free diketide substrates (PubMed:21069965).
Domains: Acyl_transf_1 (PF00698), ADH_zinc_N (PF00107), ketoacyl-synt (PF00109), Ketoacyl-synt_C (PF02801), KR (PF08659), Methyltransf_12 (PF08242), PP-binding (PF00550), PS-DH (PF14765), KAsynt_C_assoc (PF16197)

Pathways
lovastatin biosynthesis

Associated metabolites
HMG-CoA

Gene Ontology
Biological process: fatty acid biosynthetic process; methylation
Molecular function: oxidoreductase activity; methyltransferase activity; 3-oxoacyl-[acyl-carrier-protein] synthase activity; phosphopantetheine binding

References
PMID 10334994, PMID 6933445, PMID 10381407, PMID 12929390, PMID 17113998, PMID 18988191, PMID 19875080, PMID 19530726, PMID 19900898, PMID 21069965, PMID 21495633, PMID 23653178, PMID 29236027, PMID 29932104, PMID 22733743, PMID 24727900